Organism: Phenylobacterium zucineum HLK1
Source: RegPrecise 3
Regulator type: Transcription factor
Regulation mode: repressor
Size: 3 genes in 3 operons
Method: comparative genomics reconstruction; positions are relative to the first gene's start codon

Regulated operons:
- nrdB. Sites: ACTCTAGATGCGGCGT at -89 (score 3.5); CCACAAGATGTTGCGT at -57 (score 5.5). Genes: nrdB (PHZ_c0344): Ribonucleotide reductase of class Ia (aerobic), beta subunit (EC 1.17.4.1).
- nrdA. Site: CCACAACATGTAGGGG at -71 (score 5.5). Genes: nrdA (PHZ_c0341): Ribonucleotide reductase of class Ia (aerobic), alpha subunit (EC 1.17.4.1).
- nrdJ. Sites: AGTCGATATGTTGGGG at -93 (score 3.2); CCCCAACATCTATTGC at -61 (score 4.9). Genes: nrdJ (PHZ_c1855): Ribonucleotide reductase of class II (coenzyme B12-dependent) (EC 1.17.4.1).

Regulon: NrdR regulon
Biological process: Deoxyribonucleotide biosynthesis
Effector: Deoxyribonucleotides
Regulator family: NrdR
Regulator locus tag: PHZ_c1674
Regulog: NrdR - Caulobacterales
